Inhibition of hypericin on ROS-mediated NFKB signaling and target gene expression in 4T1 cells
Hyperoside Induces Breast Cancer Cells Apoptosis via ROS-Mediated NF-κB Signaling Pathway. Jinxia Qiu, et al. Int J Mol Sci. 2020 Jan;21(1):131. PMC6981893, F6

Inhibition of hypericin on ROS-mediated NF-κB signaling and target gene expression in 4T1 cells. Hyperoside inhibited the activation of the NF-κB pathway and reduced translocation of p-p65 in the nucleus by reducing ROS production in 4T1 cells. Inhibition of NF-κB down-regulates the transcription of anti-apoptotic genes, such as Bcl-2 and XIAP, but it also induced the accumulation of Bax, which leads to mitochondrial dysfunction and leads to apoptosis by activating caspase-3.
